6-(3,4-dihydro-1H-isoquinolin-2-yl)-N-(6-methylpyridin-2-yl)nicotinamide
Homo sapiens, Comparative Toxicogenomics Database, MeSH C576268

6-(3,4-dihydro-1H-isoquinolin-2-yl)-N-(6-methylpyridin-2-yl)nicotinamide analog results in increased activity of protein:
- CASP3, CASP8, CASP9 (PMID 27720946)

6-(3,4-dihydro-1H-isoquinolin-2-yl)-N-(6-methylpyridin-2-yl)nicotinamide analog results in decreased phosphorylation of protein:
- AKT1 (PMID 27720946)

6-(3,4-dihydro-1H-isoquinolin-2-yl)-N-(6-methylpyridin-2-yl)nicotinamide analog results in increased expression of protein:
- CCNB1 (PMID 27720946)

6-(3,4-dihydro-1H-isoquinolin-2-yl)-N-(6-methylpyridin-2-yl)nicotinamide analog affects the phosphorylation of protein:
- CDK1 (PMID 27720946)

6-(3,4-dihydro-1H-isoquinolin-2-yl)-N-(6-methylpyridin-2-yl)nicotinamide analog results in increased cleavage of protein:
- PARP1 (PMID 27720946)

Interactions in context:
- AKT1 protein affects the reaction [6-(3,4-dihydro-1H-isoquinolin-2-yl)-N-(6-methylpyridin-2-yl)nicotinamide analog affects the phosphorylation of CDK1 protein] (PMID 27720946)
- AKT1 protein inhibits the reaction [6-(3,4-dihydro-1H-isoquinolin-2-yl)-N-(6-methylpyridin-2-yl)nicotinamide analog results in decreased phosphorylation of BAD protein] (PMID 27720946)
- AKT1 protein inhibits the reaction [6-(3,4-dihydro-1H-isoquinolin-2-yl)-N-(6-methylpyridin-2-yl)nicotinamide analog results in increased cleavage of PARP1 protein] (PMID 27720946)
- 6-(3,4-dihydro-1H-isoquinolin-2-yl)-N-(6-methylpyridin-2-yl)nicotinamide analog inhibits the reaction [Dihydrotestosterone affects the localization of AR protein] (PMID 27720946)
- 6-(3,4-dihydro-1H-isoquinolin-2-yl)-N-(6-methylpyridin-2-yl)nicotinamide analog inhibits the reaction [Dihydrotestosterone binds to AR protein] (PMID 27720946)
- 6-(3,4-dihydro-1H-isoquinolin-2-yl)-N-(6-methylpyridin-2-yl)nicotinamide analog inhibits the reaction [Dihydrotestosterone results in increased expression of AR mRNA] (PMID 27720946)
- 6-(3,4-dihydro-1H-isoquinolin-2-yl)-N-(6-methylpyridin-2-yl)nicotinamide analog inhibits the reaction [Dihydrotestosterone results in increased expression of B2M mRNA] (PMID 27720946)
- 6-(3,4-dihydro-1H-isoquinolin-2-yl)-N-(6-methylpyridin-2-yl)nicotinamide analog results in decreased phosphorylation of and affects the localization of BAD protein (PMID 27720946)
- 6-(3,4-dihydro-1H-isoquinolin-2-yl)-N-(6-methylpyridin-2-yl)nicotinamide analog inhibits the reaction [Dihydrotestosterone results in increased expression of KLK3 mRNA] (PMID 27720946)
- 6-(3,4-dihydro-1H-isoquinolin-2-yl)-N-(6-methylpyridin-2-yl)nicotinamide analog inhibits the reaction [Dihydrotestosterone results in increased expression of SELENOP mRNA] (PMID 27720946)

Effects on cell and tissue processes:
- 6-(3,4-dihydro-1H-isoquinolin-2-yl)-N-(6-methylpyridin-2-yl)nicotinamide analog results in increased apoptotic process, in Prostate, Cell Line, Tumor (PMID 27720946)
- 6-(3,4-dihydro-1H-isoquinolin-2-yl)-N-(6-methylpyridin-2-yl)nicotinamide analog inhibits the reaction [Dihydrotestosterone results in increased cell population proliferation], in Prostate, Cell Line, Tumor (PMID 27720946)
- 6-(3,4-dihydro-1H-isoquinolin-2-yl)-N-(6-methylpyridin-2-yl)nicotinamide analog results in increased negative regulation of mitotic cell cycle, in Prostate, Cell Line, Tumor (PMID 27720946)
- 6-(3,4-dihydro-1H-isoquinolin-2-yl)-N-(6-methylpyridin-2-yl)nicotinamide analog affects regulation of mitochondrial membrane potential, in Prostate, Cell Line, Tumor (PMID 27720946)
- 6-(3,4-dihydro-1H-isoquinolin-2-yl)-N-(6-methylpyridin-2-yl)nicotinamide analog results in increased release of cytochrome c from mitochondria, in Prostate, Cell Line, Tumor (PMID 27720946)
